CTP biosynthesis via de novo pathway in Bacillus pumilus (strain SAFR-032)

Class: Pyrimidine metabolism

Sub-pathway: CTP from UDP
Step 2 of 2: CTP synthase, gene pyrG (BPUM_3360), UniProt A8FIE5, EC 6.3.4.2
  UTP + L-glutamine + ATP + H2O = CTP + L-glutamate + ADP + phosphate + 2 H(+) [RHEA:26426]
  L-glutamine + H2O = L-glutamate + NH4(+) [RHEA:15889]
  UTP + NH4(+) + ATP = CTP + ADP + phosphate + 2 H(+) [RHEA:16597]
  Regulation: Allosterically activated by GTP, when glutamine is the substrate; GTP has no effect on the reaction when ammonia is the substrate. The allosteric effector GTP functions by stabilizing the protein conformation that binds the tetrahedral intermediate(s) formed during glutamine hydrolysis. Inhibited by the product CTP, via allosteric rather than competitive inhibition.
  Evidence for the pathway: by sequence model
